ZNF670-ZNF695 (Homo sapiens): relations recorded in Comparative Toxicogenomics Database

ZNF670-ZNF695 is affected by aristolochic acid A [PMID 33212167]; leflunomide [PMID 28988120].